Reaction: Lauroyl-CoA + Acetyldithio-CoA <-> Coenzyme A + 3-Oxotetradecanoyldithio-CoA (SABIO-RK)
MetaNetX Reaction: MNXR131352

Bos taurus: acetyl-CoA C-acyltransferase (EC 2.3.1.16), ACAA2 (Q3T0R7). Source: An acyl-coenzyme A chain length dependent assay for 3-oxoacyl-coenzyme A thiolases employing acetyldithio-coenzyme A (PMID 2048733).
  - Acetyldithio-CoA + Lauroyl-CoA => Coenzyme A + 3-Oxotetradecanoyldithio-CoA; tissue liver; Vmax 6.5e-08 mol s^-1 g^-1, concentration(Dodecanoyl-CoA) 1.4e-05 to 0.000109 M, concentration(Acetyldithio-CoA) 0.0002 M
Sus scrofa: acetyl-CoA C-acyltransferase (EC 2.3.1.16), LCTHIO (Q9TUF6). Source: An acyl-coenzyme A chain length dependent assay for 3-oxoacyl-coenzyme A thiolases employing acetyldithio-coenzyme A (PMID 2048733).
  - Acetyldithio-CoA + Lauroyl-CoA => Coenzyme A + 3-Oxotetradecanoyldithio-CoA; tissue heart; rate law Michaelis-Menten; pH 8.5, 25 °C; concentration(Acetyldithio-CoA) 0.0002 M, Km(Lauroyl-CoA) 6e-06 ± 8e-07 M, Vmax 4.167e-06 ± 3.333e-07 mol s^-1 g^-1, concentration(Lauroyl-CoA) 1.4e-05 to 0.000109 M